MNXR180126: Lactaldehyde dehydrogenase

Reaction: NADH + 2 H(+) + lactate = (S)-lactaldehyde + NAD(+) + H2O
Mass and charge balanced.
Compounds:
- NADH (MNXM10; chebi:57945), C21H27N7O14P2, charge -2, SMILES NC(=O)C1=CN([C@@H]2O[C@H](COP(=O)([O-])OP(=O)([O-])OC[C@H]3O[C@@H](N4C=NC5=C4N=CN=C5N)[C@H](O)[C@@H]3O)[C@@H](O)[C@H]2O)C=CC1
- H(+) (MNXM1; mnx:PROTON), H, charge 1, SMILES [H+]
- lactate (MNXM733758; chebi:24996), C3H5O3, charge -1, SMILES CC(O)C(=O)[O-]
- (S)-lactaldehyde (MNXM732880; chebi:18041), C3H6O2, charge 0, SMILES C[C@H](O)C=O
- NAD(+) (MNXM8; chebi:57540), C21H26N7O14P2, charge -1, SMILES NC(=O)C1=CC=C[N+]([C@@H]2O[C@H](COP(=O)([O-])OP(=O)([O-])OC[C@H]3O[C@@H](N4C=NC5=C4N=CN=C5N)[C@H](O)[C@@H]3O)[C@@H](O)[C@H]2O)=C1
- H2O (WATER; mnx:WATER), H2O, charge 0, SMILES [H]O[H]
EC numbers: 1.2.1.22 (lactaldehyde dehydrogenase)

The same reaction in each source database:
- ModelSEED rxn32268 (Lactaldehyde dehydrogenase; rxn432_c): H2O + NAD + L-Lactaldehyde = NADH + 2 H+ + Lactate
